Causal activity model. Organism: Homo sapiens, Mus musculus.

1. acetylcholine-gated monoatomic cation-selective channel activity, enabled by CHRNA7 [PMID 8145738]
   calcium(2+) => calcium(2+) (located in cytosol) [PMID 8145738]
   occurs in: postsynaptic membrane [PMID 21718690]
   part of: chemical synaptic transmission [PMID 8145738]
   small-molecule activator (+): acetylcholine

Gene products: CHRNA7

Model: CHRNA7 homopentameric ligand-gated cation channel activated by Acetylcholine (Human).